Dopaminergic miRNA nodes in a rich network of connections in synaptic plasticity pathways
Noncoding RNA Regulation of Dopamine Signaling in Diseases of the Central Nervous System. William T. Carrick, et al. Front Mol Biosci. 2016;3:69. PMC5078498, Figure 1

Dopaminergic miRNA nodes in a rich network of connections in synaptic plasticity pathways. Ingenuity pathway analysis (IPA) was used to explore the molecular connectivity predicted between miRNA implicated in dopaminergic development, function and disease (references for all implicated miRNAs examined in this figure are listed in Table ). miRNA targets, both experimentally validated and predicted by TargetScan were filtered with respect to dopamine-associated canonical pathways and used to generate a network graph. Core miRNA nodes near the center of the graph are color-coded and have colored edges to denote their connections. The largest network defined by the filter was Dopamine-DARPP32 in cAMP Signaling (85 genes) followed by Dopamine Receptor Signaling (40). These networks were also enriched with synaptic plasticity pathways, Synaptic LTP/LTD (43/29 genes), CREB Signaling in Neurons (43 genes), and the Axon Guidance Signaling (27 genes).

Text mining of the figure suggests these Homo sapiens genes: PRKAG2, PRKACB, CHP1
